EC 1.14.19.73: (S)-nandinine synthase (BRENDA)
Reaction: (S)-scoulerine + [reduced NADPH-hemoprotein reductase] + O2 = (S)-nandinine + [oxidized NADPH-hemoprotein reductase] + 2 H2O
Class: Oxidoreductases > Acting on paired donors, with incorporation or reduction of molecular oxygen > With oxidation of a pair of donors resulting in the reduction of O2 to two molecules of water
Synonyms: (S)-stylopine synthase 2, CYP719A3, EC 1.14.21.12
KEGG pathways: Biosynthesis of secondary metabolites; Isoquinoline alkaloid biosynthesis
MetaCyc pathways: sanguinarine and macarpine biosynthesis

Ikezawa, N.; Iwasa, K.; Sato, F. Molecular cloning and characterization of methylenedioxy bridge-forming enzymes involved in stylopine biosynthesis in Eschscholzia californica (2007), FEBS J., 274, 1019-1035.
Organisms: Eschscholzia californica
Protein: CYP719A3 (Q50LH4)
Natural substrates and products: (R,S)-cheilanthifoline + [reduced NADPH-hemoprotein reductase] + O2 -> (R,S)-stylopine + [oxidized NADPH-hemoprotein reductase] + H2O; (S)-scoulerine + [reduced NADPH-hemoprotein reductase] + O2 -> (S)-nandinine + [oxidized NADPH-hemoprotein reductase] + H2O (product: enzyme does not catalyze the methylenedioxy bridge-formation in ring D of scoulerine but strictly recognizes ring A of the substrate); (S)-tetrahydrocolumbamine + [reduced NADPH-hemoprotein reductase] + O2 -> (S)-tetrahydroberberine + [oxidized NADPH-hemoprotein reductase] + H2O; no substrates: columbamine, (R,S)-reticuline, (R,S)-norreticuline, (S)-N-methylcoclaurine, (S)-coclaurine, (R,S)-6-O-methylnorlaudanosoline, and magnoflorine
Substrates and products: (R,S)-cheilanthifoline + [reduced NADPH-hemoprotein reductase] + O2 -> stylopine + [oxidized NADPH-hemoprotein reductase] + H2O
KM: 0.00054 mM for (S)-scoulerine (microsomal protein, pH 7.6, 30°C)
Expression: up-regulated (treatment with methyl jasmonate induces expression of both CYP719A2 and CYP719A3)
Localisation: endoplasmic reticulum (sequence contains a putative endoplasmic reticulum-localizing signal); microsome
Source tissue: leaf; root (30fold higher expression than in leaf); stem
Cloning: expression in Saccharomyces cerevisiae
Names used: (S)-stylopine synthase 2; CYP719A3